glycogen degradation III

Organism: Homo sapiens
Source: HumanCyc (Pathway Commons 12) PWY-5767

Steps in order:

Reaction 1: a glycogen + phosphate → a limit dextrin + alpha-D-glucose 1-phosphate
a glycogen + phosphate -> a limit dextrin + alpha-D-glucose 1-phosphate
Takes place in: cytosol
Catalysed by: Glycogen phosphorylase, liver form (PYGL) | Glycogen phosphorylase, muscle form (PYGM) | Glycogen phosphorylase, brain form (PYGB) | phosphorylase b (MONOMER-7741) (EC 2.4.1.1)
Leads to: step 2

Reaction 2: a limit dextrin → a limit dextrin with short branches
a limit dextrin -> a limit dextrin with short branches
Takes place in: cytosol
EC 2.4.1.25
Leads to: step 3

Reaction 3: a limit dextrin with short branches + H2O → a debranched limit dextrin + beta-D-glucose
Muscle glycogen debranching enzyme (amylo-1,6-glucosidase, 4-alpha-glucanotransferase); has glycantransferase and glucosidase activities. Summary: Glycogen debranching enzyme is involved in glycogen degradation and has two independent catalytic activities: a 4-alpha-glucotransferase activity (EC 2.4.1.25) and a amylo-1,6-glucosidase activity (EC 3.4.1.33). Both activities occur at different sites on the single polypeptide chain. Mutations in this gene cause glycogen storage disease. A wide range of clinical and enzymatic variability occurs in glycogen debrancher deficiency, some of which may be due to tissue-specific alternative splicing. Six splice varients that differ in the 5' end have been identified in liver and muscle tissue. Variants 1, 5, and 6 are present in both liver and muscle, whereas variants 2, 3, and 4 occur in muscle. Variants 1 through 4 encode identical proteins (isoform 1) that include 27 N-terminal amino acids not found in splice variants 5 and 6. Variants 5 and 6 encode different amino-terminal ends of 10 and 11 amino acids in protein isoforms 2 and 3, respectively, with the remainder of the peptide identical to that of isoforms 1. (PMID 11125071)
H2O + a limit dextrin with short branches -> beta-D-glucose + a debranched limit dextrin
Takes place in: cytosol
Catalysed by: Amylo-alpha-1,6-glucosidase (AGL) (EC 3.2.1.33)
Where:
  a debranched limit dextrin = limit dextrin
Evidence (PubMed): 1374391, 11924557, 9332391, 8954797, 1505983
Leads to: step 6, step 4

Reaction 4: a debranched limit dextrin + n phosphate → n alpha-D-glucose 1-phosphate
a debranched limit dextrin + phosphate -> alpha-D-glucose 1-phosphate
Takes place in: cytosol
Catalysed by: phosphorylase b (MONOMER-7741) | Glycogen phosphorylase, brain form (PYGB) | Glycogen phosphorylase, muscle form (PYGM) | Glycogen phosphorylase, liver form (PYGL) (EC 2.4.1.1)
Leads to: step 5

Reaction 5: alpha-D-glucose 1-phosphate ↔ alpha-D-glucose 6-phosphate
alpha-D-glucose 1-phosphate <=> alpha-D-glucose 6-phosphate
Takes place in: cytosol
Catalysed by: PGM 1 (PGM1) [cytoplasm]; activated by Mg2+ | PGM-RP (PGM5) [plasma membrane] | PGM 2 (PGM2); activated by Mg2+ | phosphoglucomutase | phosphoglucomutase 1 (fragment) (HS10556-MONOMER) [cytoplasm] (EC 5.4.2.2)
Evidence (PubMed): 2533352

Reaction 6: a debranched limit dextrin + n H2O → n beta-D-glucose
a debranched limit dextrin + H2O -> beta-D-glucose
Takes place in: cytosol
Catalysed by: Glucoamylase (MGAM) [membrane] | 70 kDa lysosomal alpha-glucosidase (GAA) [lysosome] (EC 3.2.1.3)

Genes (12): AGL, GAA, HS10556-MONOMER, MGAM, MONOMER-7741, PGM1, PGM2, PGM5, PYGB, PYGL, PYGM, phosphoglucomutase